Reaction: H2O + AVQSKPPSKRDPPKKHKD <-> KD + AVQSKPPSKRDPPKKH (SABIO-RK)
MetaNetX Reaction: MNXR130751

Solanum lycopersicum: Acting on peptide bonds (peptide hydrolases) (EC 3.4).
  - AVQSKPPSKRDPPKKHKD + H2O => KD + AVQSKPPSKRDPPKKH; rate law Michaelis-Menten; recombinant; pH 8, 25 °C; kcat/Km(AVQSKPPSKRDPPKKHKD) 900 M^-1 s^-1, Km(AVQSKPPSKRDPPKKHKD) 4.02e-05 ± 6e-06 M, concentration(unknown compound) 0.024 mg/ml, Vmax 2.183e-12 ± 1.167e-13 mol/s, concentration(AVQSKPPSKRDPPKKHKD) 2.5e-06 to 0.0002 M